Equation: L-asparaginyl-[hypoxia-inducible factor alpha subunit] + 2-oxoglutarate + O2 = (3S)-3-hydroxy-L-asparaginyl-[hypoxia-inducible factor alpha subunit] + succinate + CO2
Participants:
- L-asparaginyl-[hypoxia-inducible factor alpha subunit]: GENERIC:13833; reactive part L-asparagine residue (CHEBI:50347)
- 2-oxoglutarate [2-oxoglutarate(2−)]: CHEBI:16810; formula C5H4O5, charge -2; SMILES O=C([O-])CCC(=O)C(=O)[O-]
- O2 [dioxygen]: CHEBI:15379; formula O2, charge 0; SMILES O=O
- (3S)-3-hydroxy-L-asparaginyl-[hypoxia-inducible factor alpha subunit]: GENERIC:13834; reactive part (3S)-3-hydroxy-L-asparagine residue (CHEBI:138107)
- succinate [succinate(2−)]: CHEBI:30031; formula C4H4O4, charge -2; SMILES O=C([O-])CCC(=O)[O-]
- CO2 [carbon dioxide]: CHEBI:16526; formula CO2, charge 0; SMILES O=C=O
Reaction SMILES (left to right): *N[C@@H](CC(N)=O)C(*)=O.O=C([O-])CCC(=O)C(=O)[O-].O=O>>*N[C@H](C(*)=O)[C@H](O)C(N)=O.O=C([O-])CCC(=O)[O-].O=C=O
Status: approved, chemically balanced.
Specific form of: L-asparaginyl-[protein] + 2-oxoglutarate + O2 = (3S)-3-hydroxy-L-asparaginyl-[protein] + succinate + CO2 (RHEA:54260)

Enzymes curated in Swiss-Prot (3 proteins, 3 organisms):
- Homo sapiens (Human): HIF1AN (Q9NWT6; experimental; PMID:12042299, PMID:12080085, PMID:14701857, PMID:17573339)
- Danio rerio (Zebrafish) (Brachydanio rerio): hif1an (P59723)
- Mus musculus (Mouse): Hif1an (Q8BLR9)

Literature: PMID:12080085, PMID:12042299, PMID:17573339

Enzyme classification: EC 1.14.11.30, hypoxia-inducible factor-asparagine dioxygenase
Gene Ontology function: GO:0036140 [protein]-asparagine 3-dioxygenase activity
Cross-references: MetaCyc RXN-11321
Rhea entry RHEA:54268.
